Organism: Homo sapiens

Ligands in cell-cell communication lists:
GUCA2A (Guanylin): listed by Baccin 2019 (via LIANA), CellChatDB (via LIANA), CellChatDB v2, CellPhoneDB (via LIANA), CellTalkDB, Cellinker (via LIANA), ConnectomeDB2025, EMBRACE (via LIANA), Guide to Pharmacology (via LIANA), HPMR (via LIANA), ICELLNET (via LIANA), ICELLNET v2, LIANA consensus, LRdb, NicheNet v1, NicheNet v2, OmniPath ligrecextra, Qiao 2014, Ramilowski 2015, connectomeDB2020, iTALK; GUCA signalling; secreted signaling; secreted ligand; literature supported; stimulation; PMID 22384056, 23269669, 10845107, 10601865, 11889121, 1346555
GUCA2B (Guanylate cyclase activator 2B): listed by Baccin 2019 (via LIANA), CellChatDB (via LIANA), CellChatDB v2, CellPhoneDB (via LIANA), CellTalkDB, Cellinker (via LIANA), Guide to Pharmacology (via LIANA), LIANA consensus, LRdb, NicheNet v1, NicheNet v2, OmniPath ligrecextra, Ramilowski 2015, connectomeDB2020, iTALK; GUCA signalling; secreted signaling; secreted ligand; literature supported; stimulation; PMID 22384056, 10845107
Adenosine triphosphate: listed by MetaLinksDB; metabolite binding; score 502
Calcium: listed by MetaLinksDB; metabolite binding; score 552
Chloride ion: listed by MetaLinksDB; metabolite binding; score 692; score 691
Cyclic GMP: listed by MetaLinksDB; metabolite activation; score 961
Glycerol: listed by MetaLinksDB; metabolite binding; score 552
Guanosine triphosphate: listed by MetaLinksDB; metabolite activation; score 920
Nitric oxide: listed by MetaLinksDB; metabolite activation; score 978
Oleic acid: listed by MetaLinksDB; metabolite binding; score 517
Sulfate: listed by MetaLinksDB; metabolite binding; score 664

Receptor: GUCY2C
Protein name: Guanylyl cyclase C